A mathematical model

Component Concentrations
  values: HCO3_int = 165 mM, HCO3_ext = 0 mM, Cl_int = 0 mM, Cl_ext = 0 mM
  d(HCO3_int)/dtime = 0
  d(HCO3_ext)/dtime = 1
  d(Cl_int)/dtime = 0
  d(Cl_ext)/dtime = 0
Component AE1
  values: K_HCO3_ext = 198 mM, K_HCO3_int = 198 mM, K_Cl_ext = 50 mM, K_Cl_int = 50 mM, P_HCO3_ext = 1247 per s, P_HCO3_int = 135 per s, P_Cl_ext = 562 per s, P_Cl_int = 61 per s, x_Tmax = 1 mM, K_I = 172 mM
  x_T = x_Tmax / (1 + HCO3_int / K_I)
  beta_ext = HCO3_ext / K_HCO3_ext
  beta_int = HCO3_int / K_HCO3_int
  gamma_ext = Cl_ext / K_Cl_ext
  gamma_int = Cl_int / K_Cl_int
  sigma = (1 + beta_ext + gamma_ext) * (P_HCO3_int * beta_int + P_Cl_int * gamma_int) + (1 + beta_int + gamma_int) * (P_HCO3_ext * beta_ext + P_Cl_ext * gamma_ext)
  J_AE1_HCO3 = x_T / sigma * (P_HCO3_int * beta_int * P_Cl_ext * gamma_ext - P_HCO3_ext * beta_ext * P_Cl_int * gamma_int)
  J_AE1_Cl = -J_AE1_HCO3
  x_ext = x_T * (P_HCO3_int * beta_int + P_Cl_int * gamma_int) / sigma
  x_int = x_T * (P_HCO3_ext * beta_ext + P_Cl_ext * gamma_ext) / sigma
  J_HCO3_influx = x_T / sigma * P_HCO3_ext * beta_ext * (P_HCO3_int * beta_int + P_Cl_int * gamma_int)
  J_Cl_influx = x_T / sigma * P_Cl_ext * gamma_ext * (P_HCO3_int * beta_int + P_Cl_int * gamma_int)
  Jo_bm = (1 / x_T * (1 / P_HCO3_ext + 1 / P_HCO3_int + K_HCO3_int / (P_HCO3_int * HCO3_int)))^(-1)
  Ji_bm = (1 / x_T * (1 / P_HCO3_ext + 1 / P_HCO3_int + K_HCO3_ext / (P_HCO3_ext * HCO3_ext)))^(-1)
  Js_bm = (1 / x_T * (1 / P_HCO3_ext + 1 / P_HCO3_int))^(-1)
  Jo_cm = (1 / x_T * (1 / P_Cl_ext + 1 / P_Cl_int + K_Cl_int / (P_Cl_int * Cl_int)))^(-1)
  Ji_cm = (1 / x_T * (1 / P_Cl_ext + 1 / P_Cl_int + K_Cl_ext / (P_Cl_ext * Cl_ext)))^(-1)
  Js_cm = (1 / x_T * (1 / P_Cl_ext + 1 / P_Cl_int))^(-1)

This is Weinstein_2000_AE1 (CellML model).

Publication: PMID 10894785

This is the CellML description of the Weinstein 2000 quantitative model of AE1 (Cl/HCO3 exchanger)
renal ion transport kidney medullary collecting duct